Kinetic measurements of one enzymatic reaction
Bacillus atrophaeus: aromatic-L-amino-acid decarboxylase (EC 4.1.1.28), I0DFJ0. Source: Biochemical characterization and synthetic application of aromatic L-amino acid decarboxylase from Bacillus atrophaeus (PMID 33713143).
  - forward direction; cofactor Pyridoxal phosphate; rate law Michaelis-Menten; recombinant; pH 7, 37 °C; kcat/Km(L-Tryptophan) 2.5e+04 ± 1700 M^-1 s^-1, Km(L-Tryptophan) 0.00027 ± 1e-05 M, kcat 6.7 ± 0.2 s^-1, concentration(L-Tryptophan) 0.0001 to 0.04 M, concentration(unknown compound) 3e-07 M
Capsicum annuum: aromatic-L-amino-acid decarboxylase (EC 4.1.1.28), TDC1 (C0LIF1). Source: Induction of serotonin biosynthesis is uncoupled from the coordinated induction of tryptophan biosynthesis in pepper fruits (Capsicum annuum) upon pathogen infection (PMID 19760262).
  - forward direction; rate law Michaelis-Menten; recombinant; pH 7.5, 37 °C; concentration(L-Tryptophan) 0.002 M, Km(L-Tryptophan) 0.000729 M, Vmax 3.1e-07 katal g^-1

Reaction: L-Tryptophan <-> CO2 + Tryptamine (SABIO-RK)